A drug

[Properties]
  Formula: C17H27N
  Exact mass: 245.2144
  Mol weight: 245.40

[Efficacy]
  Antidepressant

The drug described above: Gamfexine (USAN/INN)
KEGG drug D04298

[Cross-references]
  CAS: 7273-99-6
  PubChem: 47206229
  LigandBox: D04298
